Chematic illustration for the fabrication process of IIN@M nanozyme and its role in enhancing tumor immunotherapy
Biomimetic Iridium‐Based Photothermal Nanozyme to Trigger Ferroptosis and Pyroptosis and Activate the cGAS‐STING Pathway for Improved Tumor Immunotherapy. Lijun Ding, et al. Adv Sci (Weinh). 2026 Mar;13(16). PMC13042847, F1

The chematic illustration for the fabrication process of IIN@M nanozyme and its role in enhancing tumor immunotherapy. (1) Depleting GSH and inhibiting GPX4, thus inducing ferroptosis. (2) Causing a ROS burst during PTT, thus inducing pyroptosis. (3) Ferroptosis, pyroptosis, and photothermal effect synergistically enhance ICD. (4) ROS causes mtDNA damage and release, thus activating the cGAS‐STING pathway and immune response

Possible Homo sapiens genes, matched automatically to the figure's text: GSDME, GPX4, LPO
